Curated chemical-gene interactions, Comparative Toxicogenomics Database
Organism: Rattus norvegicus

The compound results in increased activity of protein:
- Ahr (PMID 25500124)

Compound: capoamycin (MeSH C046606)
